Organism: Homo sapiens

Steps, following the curated links (steps without a link are placed after those that make their inputs):

Step 1: Dissociation
GPCR:G proteins {form 1} [plasma membrane] -> G beta:G gamma [plasma membrane] + G alpha s_GTP [plasma membrane] + GPCR [integral component of plasma membrane]
Where:
  GPCR:G proteins {form 1} = complex of GPCR, G alpha s_GTP:(G beta:G gamma)
  GPCR: any of FZD2, DRD2, SMO, GRM8, AGTR2, ADORA1, FZD3, DRD3, FZD6, CXCR2, CXCR1, FZD7, DRD5, DRD4, GRM2, GRM6, AGTR1, GRM4, GRM3, GRM7, FZD10, FZD9, FZD1, DRD1, GRM1, FZD4, FZD8, GRM5, ADORA2B, ADORA2A, FZD5
  G alpha s_GTP:(G beta:G gamma) = complex of G beta:G gamma, G alpha s_GTP
  G beta:G gamma = complex of G beta, G gamma
  G beta: any of GNB5, GNB3
  G gamma: any of GNGT2
  G alpha s_GTP = complex of G alpha s, GTP
  G alpha s: any of GNAS
Evidence (PubMed): 14734786
Next: step 3

Step 2: Binding
G beta:G gamma + G alpha s_GDP -> G alpha s_GDP:(G beta:G gamma)
Compartment: plasma membrane
Where:
  G alpha s_GDP = complex of G alpha s, GDP
  G alpha s_GDP:(G beta:G gamma) = complex of G beta:G gamma, G alpha s_GDP
Evidence (PubMed): 14734786

Step 3: Adp ribosylation
G alpha s -> G alpha s_ADPribose {ADP-ribosylated}
Compartment: integral component of plasma membrane
Catalysed by: cholera toxin (IMR_0100468) [cytoplasm]
Where:
  G alpha s_ADPribose: any of GNAS
Evidence (PubMed): 11752622

Step 4: Binding
GPCR [integral component of plasma membrane] + GPCR ligand [extracellular] -> GPCR ligand:GPCR [plasma membrane]
Where:
  GPCR ligand: any of IFNG, IFNB1, IFNA17, IFNA14, IFNA5, IFNA21, IFNA7, IFNA10, INHBA, IFNA1, PDGFA, FGF10, CGA, IFNA2, IL16, CCK, KNG1, VEGFD, SST, WNT1, IL10, WNT11, AGT, BMP7, BDNF, SCT, GIP, FGF5, BMP15, FGF6, IL15, TNFSF10, CD86, DLL4, TNF, LTA, FGF7, AREG, CD80, LIF, EDN3, WNT7B, EREG, WNT3A, WNT3, GAST, TRH, NRG4, MLN, IGF2, WNT8B, WNT2B, IL6, FGF1, GDF3, NRG1, IL7, FGF3, LEP, TAC1, WNT9B, WNT9A, WNT7A, WNT4, GDF6, INS, FGF23, NODAL, NPY, FGF20, WNT10B, MSTN, JAG2, FGF9, IL3, PYY, HBEGF, WNT10A, FGF21, POMC, FASLG, AVP, GAL, OXT, KITLG, IL11, IHH, THPO, EDN2, TXLNA, INHBE, NPPA, IL13, VEGFC, VEGFB, IL18, VEGFA, GDF7, GNRH1, CSF3, BMP8B, NGF, TGFB1, TGFA, EGF, FGF19, NDP, GDF10, INHBC, PDGFB, CSF2, IGF1, IFNA16, IFNA4, IFNA6, BMP3, BMP4, BMP2, PRLH, IFNW1, WNT6, FGF18, BTC, DLL1, JAG1, FGF22, WNT5B, WNT8A, DLL3, TGFB2, DBI, FGF17, WNT16, GRP, GDNF, IL17A, GDF5, FGF14, FGF11, FGF13, IFNA8, NTF4, HGF, DHH, FGF16, NRG2, EDN1, CALCB, PPY, WNT5A, GHRH, VIP, GCG, CD40LG, BMP10, GDF11, IL12B, WNT2, IL12A, CXCL8, CALCA, FGF2, INHBB, NTF3, GH1, PRL, SHH, NRG3, TAC3, LHB, FSHB, TSHB, TGFB3, IL5, IL4, INHA, FGF4, BMP6, BMP5, GDF2, IL9, GDF9, CRH, FGF8, EPO, IL1B, IL1A
  GPCR ligand:GPCR = complex of GPCR, GPCR ligand
Evidence (PubMed): 14734786

Members (sub-pathways included) (261): ADCY1, ADCY10, ADCY2, ADCY3, ADCY4, ADCY5, ADCY6, ADCY7, ADCY8, ADCY9, ADORA1, ADORA2A, ADORA2B, AGT, AGTR1, AGTR2, AREG, AVP, BDNF, BMP10, BMP15, BMP2, BMP3, BMP4, BMP5, BMP6, BMP7, BMP8B, BTC, CALCA, CALCB, CCK, CD40LG, CD80, CD86, CGA, CRH, CSF2, CSF3, CXCL8, CXCR1, CXCR2, DBI, DHH, DLL1, DLL3, DLL4, DRD1, DRD2, DRD3, DRD4, DRD5, EDN1, EDN2, EDN3, EGF, EPO, EREG, FASLG, FGF1, FGF10, FGF11, FGF13, FGF14, FGF16, FGF17, FGF18, FGF19, FGF2, FGF20, FGF21, FGF22, FGF23, FGF3, FGF4, FGF5, FGF6, FGF7, FGF8, FGF9, FSHB, FZD1, FZD10, FZD2, FZD3, FZD4, FZD5, FZD6, FZD7, FZD8, FZD9, GAL, GAST, GCG, GDF10, GDF11, GDF2, GDF3, GDF5, GDF6, GDF7, GDF9, GDNF, GH1, GHRH, GIP, GNAI1, GNAI2, GNAS, GNB3, GNB5, GNGT2, GNRH1, GRM1, GRM2, GRM3, GRM4, GRM5, GRM6, GRM7, GRM8, GRP, HBEGF, HGF, IFNA1, IFNA10, IFNA14, IFNA16, IFNA17, IFNA2, IFNA21, IFNA4, IFNA5, IFNA6, IFNA7, IFNA8, IFNB1, IFNG, IFNW1, IGF1, IGF2, IHH, IL10, IL11, IL12A, IL12B, IL13, IL15, IL16, IL17A, IL18, IL1A, IL1B, IL3, IL4, IL5, IL6, IL7, IL9, IMR_0100468, INHA, INHBA, INHBB, INHBC, INHBE, INS, JAG1, JAG2, KITLG, KNG1, LEP, LHB, LIF, LTA, MLN, MSTN, NDP, NGF, NODAL, NPPA, NPY, NRG1, NRG2, NRG3, NRG4, NTF3, NTF4, OXT, PDGFA, PDGFB, POMC, PPY, PRKACA, PRKACB, PRKACG, PRKAR1A, PRKAR1B, PRKAR2A, PRKAR2B, PRL, PRLH, PYY, RGS1, RGS10, RGS11, RGS12, RGS13, RGS14, RGS16, RGS17, RGS18, RGS19, RGS2, RGS20, RGS3, RGS4, RGS5, RGS6, RGS7, RGS8, RGS9, SCT, SHH, SMO, SST, TAC1, TAC3, TGFA, TGFB1, TGFB2, TGFB3, THPO, TNF, TNFSF10, TRH, TSHB, TXLNA, VEGFA, VEGFB, VEGFC, VEGFD, VIP, WNT1, WNT10A, WNT10B, WNT11, WNT16, WNT2, WNT2B, WNT3, WNT3A, WNT4, WNT5A, WNT5B, WNT6, WNT7A, WNT7B, WNT8A, WNT8B, WNT9A, WNT9B
Drosophila melanogaster genes: Pka-C1

Pathway: Heterotrimeric GTP-binding protein coupled receptor signaling pathway (through_G_alpha_s,_cholera_toxin,_adenylate_cyclase_and_cAMP) ( GPCR signaling (cholera toxin) )
INOH (Pathway Commons 12) MI0019631

Contains the pathways:
- G alpha s GDP-GTP exchange signaling ( GPCR signaling (cholera toxin) ) (followed by: )
- Negative regulation of heterotrimeric GPCR signaling pathway (through G alpha s) ( GPCR signaling (cholera toxin) )
- Negative regulation of (G alpha s GDP-GTP exchange signaling) ( GPCR signaling (cholera toxin) )
- PKA activation signaling ( GPCR signaling (cholera toxin) )

Evidence (PubMed): 14734786